A human disease entry

Genes
- GRIN2A (glutamate ionotropic receptor NMDA type subunit 2A)

Pathways
- Calcium signaling pathway (hsa04020)

Networks
- Calcium signaling (nt06528)

Name of this disease: Landau-Kleffner syndrome
KEGG disease H01514
Category: Nervous system disease

Landau-Kleffner syndrome (LKS) is an epileptic encephalopathy that usually manifests itself in children aged 3-8 years with previously normal development. All LKS patients have abnormal EEG that is compatible with the diagnosis of epilepsy, however, only 70% have clinical seizures. The main symptoms are acute or subacute aphasia with inability to recognise, process or interpret verbal and/or non-verbal sounds. Although the exact etiology of LKS remains unclear, families with mutations in the GRIN2A gene have been described, in which some members have LKS. Recent reports have implicated susceptibility genes (SRPX2, ELP4) to idiopathic focal epilepsies.

Parent group
- Rolandic epilepsy, mental retardation, and speech dyspraxia

Classification
- Human diseases in ICD-11 classification > 08 Diseases of the nervous system > Epilepsy or seizures > 8A62  Epileptic encephalopathies
- Pathway-based classification of diseases > Signal transduction > nt06528  Calcium signaling

Cross-references
- ICD-11: 8A62.2
- ICD-10: F80.3
- MeSH: D018887
- OMIM: 245570

References
- Tuft M et al. Landau-Kleffner syndrome. Tidsskr Nor Laegeforen 135:2061-4 (2015) doi:10.4045/tidsskr.15.0162
- Deonna T and Roulet-Perez E. Early-onset acquired epileptic aphasia (Landau-Kleffner syndrome, LKS) and regressive autistic disorders with epileptic EEG abnormalities: the continuing debate. Brain Dev 32:746-52 (2010) doi:10.1016/j.braindev.2010.06.011
- Conroy J et al. Towards the identification of a genetic basis for Landau-Kleffner syndrome. Epilepsia 55:858-65 (2014) doi:10.1111/epi.12645
- Rudolf G et al. From rolandic epilepsy to continuous spike-and-waves during sleep and Landau-Kleffner syndromes: insights into possible genetic factors. Epilepsia 50 Suppl 7:25-8 (2009) doi:10.1111/j.1528-1167.2009.02214.x
- Bhardwaj P et al. Acquired epileptic aphasia: Landau-Kleffner syndrome. J Pediatr Neurosci 4:52-3 (2009) doi:10.4103/1817-1745.49114
- Fayad MN et al. Landau-Kleffner syndrome: consistent response to repeated intravenous gamma-globulin doses: a case report. Epilepsia 38:489-94 (1997) PMID:9118856
